Pathway figure: The signaling network of differentially expressed proteins
Paper: Proteomics, pathway array and signaling network-based medicine in cancer. David Y Zhang, et al. Cell Div. 2009;4:20-20. PMC2780394, F7
Text mining of the figure suggests these Homo sapiens genes: TFF3, BAD, CAMKK1, XIAP, CDC42, PRKCA, CHEK1, CDK4, CDK2, RELA, CTNNB1, TP63

Caption: Schematic representation of the signaling network of differentially expressed proteins. The figure was created using Ingeniuty and shows the connectivity between nodes (i.e. TCP1 and CDC42) and hubs (i.e. CCNB1, CTNNB1 and RELA). Solid lines indicate direct interaction. Dashed lines indicate indirect interaction. Arrows indicate stimulation. Bars indicate inhibition.
